oridonin
Homo sapiens, Comparative Toxicogenomics Database, MeSH C011959

Oridonin analog results in decreased expression of protein:
- BCL2, BIRC5, CCND1, MKI67, MMP2, MMP9, MYC (PMID 31594861)

Oridonin results in decreased expression of protein:
- CDH2, SNAI1, SNAI2, VIM (PMID 30243739)
- BCL2 (PMID 16019488)

Oridonin results in decreased expression of mRNA:
- CDH2, SNAI1, SNAI2, VIM (PMID 30243739)

Oridonin results in increased cleavage of protein:
- CASP3, PARP1 (PMID 16019488)

Oridonin results in increased expression of mRNA:
- CDH1 (PMID 30243739)

Oridonin results in increased expression of protein:
- CDH1 (PMID 30243739)

Oridonin results in decreased activity of protein:
- IMPDH2 (PMID 37871880)

Oridonin analog results in decreased phosphorylation of protein:
- STAT3 (PMID 31594861)

Interactions in context:
- oridonin binds to and affects the folding of ALB protein (PMID 25816984)
- oridonin inhibits the reaction [TGFB1 protein results in increased expression of CDH1 mRNA] (PMID 30243739)
- oridonin inhibits the reaction [TGFB1 protein results in increased expression of CDH1 protein] (PMID 30243739)
- oridonin inhibits the reaction [TGFB1 protein results in decreased expression of CDH2 mRNA] (PMID 30243739)
- oridonin inhibits the reaction [TGFB1 protein results in decreased expression of CDH2 protein] (PMID 30243739)
- oridonin analog inhibits the reaction [EGF protein promotes the reaction [EGFR protein modified form binds to STAT3 protein]] (PMID 31594861)
- oridonin analog inhibits the reaction [EGF protein promotes the reaction [SRC protein modified form binds to STAT3 protein]] (PMID 31594861)
- oridonin analog inhibits the reaction [EGF protein results in increased phosphorylation of STAT3 protein] (PMID 31594861)
- oridonin analog inhibits the reaction [EGFR protein results in increased phosphorylation of STAT3 protein] (PMID 31594861)
- oridonin analog inhibits the reaction [IFNG protein results in increased phosphorylation of STAT3 protein] (PMID 31594861)
- oridonin analog inhibits the reaction [IL6 protein affects the localization of STAT3 protein] (PMID 31594861)
- oridonin analog inhibits the reaction [IL6 protein promotes the reaction [JAK1 protein modified form binds to STAT3 protein]] (PMID 31594861)
- oridonin analog inhibits the reaction [IL6 protein promotes the reaction [STAT1 protein binds to STAT3 protein]] (PMID 31594861)
- oridonin analog inhibits the reaction [IL6 protein promotes the reaction [STAT3 protein binds to STAT3 protein]] (PMID 31594861)
- oridonin analog inhibits the reaction [IL6 protein results in increased expression of STAT3 mRNA] (PMID 31594861)
- oridonin analog inhibits the reaction [IL6 protein results in increased phosphorylation of STAT3 protein] (PMID 31594861)
- oridonin analog inhibits the reaction [JAK1 protein results in increased phosphorylation of STAT3 protein] (PMID 31594861)
- oridonin analog results in decreased expression of and results in increased cleavage of PARP1 protein (PMID 31594861)
- oridonin results in decreased expression of and affects the localization of RANGAP1 protein (PMID 25746355)
- oridonin inhibits the reaction [TGFB1 protein results in increased phosphorylation of SMAD2 protein] (PMID 30243739)
- oridonin inhibits the reaction [TGFB1 protein results in increased phosphorylation of SMAD3 protein] (PMID 30243739)
- oridonin inhibits the reaction [TGFB1 protein results in decreased expression of SNAI1 mRNA] (PMID 30243739)
- oridonin inhibits the reaction [TGFB1 protein results in decreased expression of SNAI1 protein] (PMID 30243739)
- oridonin inhibits the reaction [TGFB1 protein results in decreased expression of SNAI2 mRNA] (PMID 30243739)
- oridonin inhibits the reaction [TGFB1 protein results in decreased expression of SNAI2 protein] (PMID 30243739)
- oridonin analog inhibits the reaction [SRC protein results in increased phosphorylation of STAT3 protein] (PMID 31594861)
- oridonin analog binds to and results in decreased stability of STAT3 protein (PMID 31594861)
- oridonin inhibits the reaction [TGFB1 protein results in decreased expression of VIM mRNA] (PMID 30243739)
- oridonin inhibits the reaction [TGFB1 protein results in decreased expression of VIM protein] (PMID 30243739)

Effects on cell and tissue processes:
- oridonin analog results in increased apoptotic process, in Ovary, Cell Line, Tumor (PMID 31594861)
- oridonin results in increased apoptotic process, in Neuroglia, Cell Line, Tumor (PMID 25746355)
- RANGAP1 protein inhibits the reaction [oridonin results in increased apoptotic process], in Neuroglia, Cell Line, Tumor (PMID 25746355)
- oridonin analog results in increased cell death, in Breast, Cell Line, Tumor (PMID 31594861)
- oridonin analog results in increased cell death, in HeLa Cells (PMID 31594861)
- oridonin analog results in decreased cell growth, in Ovary, Cell Line, Tumor (PMID 31594861)
- oridonin analog results in decreased cellular metabolic process, in Ovary, Cell Line, Tumor (PMID 31594861)
- oridonin analog results in decreased cellular metabolic process, in HeLa Cells (PMID 31594861)
- [oridonin analog results in increased susceptibility to Paclitaxel] which results in decreased cellular metabolic process, in Ovary, Cell Line, Tumor (PMID 31594861)
- [oridonin analog results in increased negative regulation of mitotic cell cycle] which results in decreased G0 to G1 transition, in Ovary, Cell Line, Tumor (PMID 31594861)
- [oridonin analog results in increased negative regulation of mitotic cell cycle] which results in increased G2/M transition of mitotic cell cycle, in Ovary, Cell Line, Tumor (PMID 31594861)
- oridonin analog results in increased negative regulation of mitotic cell cycle, in Ovary, Cell Line, Tumor (PMID 31594861)
- oridonin analog inhibits the reaction [IL6 protein affects protein import into nucleus], in Ovary, Cell Line, Tumor (PMID 31594861)
- oridonin analog inhibits the reaction [[IL6 protein affects protein import into nucleus] which results in increased import of STAT3 protein], in Ovary, Cell Line, Tumor (PMID 31594861)
- oridonin analog results in increased wound healing, spreading of cells, in Ovary, Cell Line, Tumor (PMID 31594861)
- oridonin inhibits the reaction [TGFB1 protein results in increased wound healing, spreading of cells], in Bone and Bones, Cell Line, Tumor (PMID 30243739)
- oridonin results in decreased wound healing, spreading of cells, in Bone and Bones, Cell Line, Tumor (PMID 30243739)
